Ethinyl Estradiol
Micropterus salmoides, Comparative Toxicogenomics Database, MeSH D004997

Ethinyl Estradiol results in decreased expression of mRNA:
- ESR1, VTG1 (PMID 25203422)

Ethinyl Estradiol results in decreased expression of protein:
- VTG1 (PMID 25203422)

Effects on cell and tissue processes:
- Ethinyl Estradiol results in decreased oocyte growth, in Ovary, Oocytes (PMID 25203422)
- Ethinyl Estradiol results in increased ovarian follicle atresia, in Ovarian Follicle (PMID 25203422)
- Ethinyl Estradiol results in decreased positive regulation of estradiol secretion, in Ovary (PMID 25203422)
